MNXR144327: coniferyl-alcohol glucosyltransferase

Reaction: UDP + Coniferaldehyde-4-O-beta-D-glucopyranoside = UDP-alpha-D-glucose + (E)-coniferaldehyde
Not balanced or not checked.
EC numbers: 2.4.1.111 (coniferyl-alcohol glucosyltransferase)

The same reaction in each source database:
- SABIO-RK 10856: Coniferaldehyde + UDPglucose = UDP + Coniferaldehyde-4-O-beta-D-glucopyranoside
